Organism: Homo sapiens

Regulation collected from pathway and interaction resources:
1. AR (Androgen receptor) regulates transcription of [this gene product] [HTRIdb; PMID 20610535]
2. KDM5B (Lysine-specific demethylase 5B) induces transcription of [this gene product] [IntAct, ReMap, DoRothEA confidence B; PMID 24937458]

Intercellular roles and location: intracellular, transmembrane

Target: DNAJB12
Identifier: Q9NXW2
Protein name: DnaJ homolog subfamily B member 12